Sunflower Oil
Rattus norvegicus, Comparative Toxicogenomics Database, MeSH D000074242

Sunflower Oil analog results in increased activity of protein:
- Mmp2, Mmp9 (PMID 20465419)

Sunflower Oil analog results in increased expression of protein:
- Timp1, Timp2 (PMID 20465419)

Sunflower Oil results in increased expression of protein:
- Rida (PMID 16843601)

Interactions in context:
- BDMC-A inhibits the reaction [[Sunflower Oil analog co-treated with Ethanol] results in decreased activity of MMP2 protein] (PMID 20465419)
- BDMC-A inhibits the reaction [Sunflower Oil analog results in increased activity of MMP2 protein] (PMID 20465419)
- [Sunflower Oil analog co-treated with Ethanol] results in decreased activity of MMP2 protein (PMID 20465419)
- BDMC-A inhibits the reaction [[Sunflower Oil analog co-treated with Ethanol] results in decreased activity of MMP9 protein] (PMID 20465419)
- BDMC-A inhibits the reaction [Sunflower Oil analog results in increased activity of MMP9 protein] (PMID 20465419)
- [Sunflower Oil analog co-treated with Ethanol] results in decreased activity of MMP9 protein (PMID 20465419)
- [Bezafibrate co-treated with Sunflower Oil] results in increased expression of RIDA protein (PMID 16843601)
- BDMC-A inhibits the reaction [Ethanol promotes the reaction [Sunflower Oil analog results in increased expression of TIMP1 protein]] (PMID 20465419)
- BDMC-A inhibits the reaction [Sunflower Oil analog promotes the reaction [Ethanol results in increased expression of TIMP1 protein]] (PMID 20465419)
- BDMC-A inhibits the reaction [Sunflower Oil analog results in increased expression of TIMP1 protein] (PMID 20465419)
- Ethanol promotes the reaction [Sunflower Oil analog results in increased expression of TIMP1 protein] (PMID 20465419)
- Sunflower Oil analog promotes the reaction [Ethanol results in increased expression of TIMP1 protein] (PMID 20465419)
- BDMC-A inhibits the reaction [Ethanol promotes the reaction [Sunflower Oil analog results in increased expression of TIMP2 protein]] (PMID 20465419)
- BDMC-A inhibits the reaction [Sunflower Oil analog promotes the reaction [Ethanol results in increased expression of TIMP2 protein]] (PMID 20465419)
- BDMC-A inhibits the reaction [Sunflower Oil analog results in increased expression of TIMP2 protein] (PMID 20465419)
- Ethanol promotes the reaction [Sunflower Oil analog results in increased expression of TIMP2 protein] (PMID 20465419)
- Sunflower Oil analog promotes the reaction [Ethanol results in increased expression of TIMP2 protein] (PMID 20465419)

Effects on cell and tissue processes:
- BDMC-A inhibits the reaction [Ethanol promotes the reaction [Sunflower Oil analog results in increased collagen fibril organization]], in Liver (PMID 20465419)
- BDMC-A inhibits the reaction [Sunflower Oil analog promotes the reaction [Ethanol results in increased collagen fibril organization]], in Liver (PMID 20465419)
- BDMC-A inhibits the reaction [Sunflower Oil analog results in increased collagen fibril organization], in Liver (PMID 20465419)
- Ethanol promotes the reaction [Sunflower Oil analog results in increased collagen fibril organization], in Liver (PMID 20465419)
- Sunflower Oil analog promotes the reaction [Ethanol results in increased collagen fibril organization], in Liver (PMID 20465419)
- Sunflower Oil analog results in increased collagen fibril organization, in Liver (PMID 20465419)
- [Cholic Acid co-treated with Cholesterol co-treated with Sunflower Oil] results in increased membrane lipid catabolic process, in Kidney (PMID 17124636)
- [Niacin co-treated with chromic chloride] inhibits the reaction [[Cholic Acid co-treated with Cholesterol co-treated with Sunflower Oil] results in increased membrane lipid catabolic process], in Kidney (PMID 17124636)
- Sunflower Oil results in decreased membrane lipid catabolic process, in Plasma (PMID 20356081)
